Transferred to 1.4.1.13
EC 2.6.1.53
Class: Transferases > Transferring nitrogenous groups > Transaminases

Comment:
* Transferred entry: glutamate synthase. Now EC 1.4.1.13, glutamate synthase (NADPH)

History:
* EC 2.6.1.53 created 1972, deleted 1976
